# HSV US3 to MTOR signaling pathway
KEGG network element N00584, Homo sapiens
Type: Pathogen

[Definition]
US3 -| (TSC1+TSC2)

[Steps]
(1) US3 inhibits (TSC1+TSC2).

[Perturbants]
K19439 (US3)  US3; Simplexvirus serine/threonine-protein kinase US3

[Genes]
TSC1; TSC complex subunit 1 (GeneID 7248)
TSC2; TSC complex subunit 2 (GeneID 7249)

[Network maps]
mTOR signaling (nt06522)
Herpes simplex virus 1 (HSV-1) (nt06168)

[Pathways]
Herpes simplex virus 1 infection (hsa05168)

[Diseases]
Herpes simplex virus infection (H00365)

[References]
Liu X and Cohen JI. The role of PI3K/Akt in human herpesvirus infection: From the bench to the bedside. Virology 479-480:568-77 (2015) doi:10.1016/j.virol.2015.02.040
Vink EI et al. Subversion of Host Responses to Energy Insufficiency by Us3 Supports Herpes Simplex Virus 1 Replication during Stress. J Virol 91:e00295-17 (2017) doi:10.1128/JVI.00295-17
